purine ribonucleosides degradation

Organisms with evidence: Escherichia coli str. K-12 substr. MG1655, Homo sapiens, Thermococcus kodakarensis
Source: MetaCyc

Identifier: PWY0-1296
Pathway class: Purine Nucleotide Degradation
Linked pathways: D-ribose 5-phosphate -> pentose phosphate pathway (non-oxidative branch) I
Expected taxonomic range: Archaea; Opisthokonta; Bacteria

Steps:
1. adenosine + H2O + H+ => inosine + ammonium (EC 3.5.4.4; ADENODEAMIN-RXN)
   enzyme: adenosine deaminase [Escherichia coli], encoded by add (b1623); inhibited by p-chloromercuribenzoate, coformycin; located in cytosol
   enzyme: adenosine deaminase, gene not recorded
   enzyme: adenosine deaminase [Homo sapiens], encoded by ADA (P00813); inhibited by EHNA, 2'-deoxycoformycin
2. inosine + phosphate <=> hypoxanthine + α-D-ribose-1-phosphate (EC 2.4.2.1; INOPHOSPHOR-RXN)
   enzyme: inosine phosphorylase [Escherichia coli], encoded by ppnP (b0391), xapA (b2407); located in cytosol
   enzyme: inosine phosphorylase [Escherichia coli], encoded by deoD (b4384); inhibited by formycin B (competitive), N(6)-methylformycin A (competitive), formycin A (competitive); located in cytosol
   enzyme: inosine phosphorylase [Homo sapiens], encoded by PNP (P00491)
3. xanthosine + phosphate <=> xanthine + α-D-ribose-1-phosphate (EC 2.4.2.1; XANTHOSINEPHOSPHORY-RXN)
   enzyme: xanthosine phosphorylase [Escherichia coli], encoded by xapA (b2407), ppnP (b0391); located in cytosol
   enzyme: xanthosine phosphorylase [Homo sapiens], encoded by PNP (P00491)
   enzyme: purine nucleoside phosphorylase, gene not recorded (protein purine nucloside phosphorylase)
4. guanosine + phosphate <=> guanine + α-D-ribose-1-phosphate (EC 2.4.2.15, 2.4.2.1; RXN0-5199)
   enzyme: guanosine phosphorylase [Thermococcus kodakarensis], encoded by TK1482
   enzyme: guanosine phosphorylase [Escherichia coli], encoded by ppnP (b0391), xapA (b2407), deoD (b4384); located in cytosol
   enzyme: guanosine phosphorylase [Homo sapiens], encoded by PNP (P00491)
   follows step 2
5. adenosine + phosphate <=> adenine + α-D-ribose-1-phosphate (EC 2.4.2.1; ADENPHOSPHOR-RXN)
   enzyme: adenosine phosphorylase [Escherichia coli], encoded by deoD (b4384), ppnP (b0391); located in cytosol
   enzyme: adenosine phosphorylase [Thermococcus kodakarensis], encoded by pnp (TK1895)
   follows step 2, 3
6. α-D-ribose-1-phosphate <=> D-ribose 5-phosphate (EC 5.4.2.7; PPENTOMUT-RXN)
   enzyme: phosphodeoxyribomutase [Homo sapiens], encoded by PGM2 (MSTP006)
   enzyme: α-D-ribose 1,5-phosphomutase [Escherichia coli], encoded by deoB (b4383); cofactors: Mn2+; located in cytosol
   follows step 4, 2, 3

Genes (10): add, ADA, ppnP, deoD, PNP, xapA, TK1482, pnp, PGM2, deoB
